MNXR133537: 3beta-hydroxy-Delta(5)-steroid dehydrogenase

Reaction: H(+) (MNXM1) + androst-5-ene-3,17-dione (MNXM736128) + NADPH (MNXM738702) = NADP(+) (MNXM5) + 3beta-hydroxyandrost-5-en-17-one (MNXM731293)
Mass and charge balanced.
EC numbers: 1.1.1.145 (3beta-hydroxy-Delta(5)-steroid dehydrogenase); 1.1.1.146 (11beta-hydroxysteroid dehydrogenase)

The same reaction in each source database:
- SABIO-RK 7901: NADP+ + 3beta-Hydroxyandrost-5-en-17-one = H+ + NADPH + Androst-5-ene-3,17-dione
